D-Ribose 1-diphosphate
KEGG compound C06248

Properties
- Formula: C5H12O10P2
- Exact mass: 293.9906
- Mol weight: 294.0903

Cross-references
- PubChem: 8487
- ChEBI: 4235
- NIKKAJI: J2.760.562A
